cAMP Signalling Pathway in Biocontrol Fungi
cAMP Signalling Pathway in Biocontrol Fungi. Zhan-Bin Sun, et al. Curr Issues Mol Biol. 2022 Jun;44(6):2622-2634. PMC9221721, F1

cAMP signalling pathway in biological control. GRCRs: G-protein coupled receptors; AC: Adenylate cyclase; PDE: Phosphodiesterase; PKA: cAMP-dependent protein kinase A; TFs: Transcription factors; CWDES: Cell-wall-degrading enzymes. Pathogen-related signals are transmitted into cells through GPCRs, activate G-proteins, and then stimulate AC. The activated AC converts ATP to cAMP, then, cAMP stimulates PKA, and finally, the activated PKA regulates the expression activities of downstream proteins, such as transcription factors, resulting in the biocontrol of pathogens.
